HSP90 functions as a mediator of many oncogenic and signaling pathways
Heat Shock Proteins and Ovarian Cancer: Important Roles and Therapeutic Opportunities. Abdullah Hoter, et al. Cancers (Basel). 2019 Sep;11(9):1389. PMC6769485, F3

HSP90 functions as a mediator of many oncogenic and signaling pathways []. Several oncogenic proteins (shown in red) require HSP90 chaperonage for their proper folding and stabilization. For instance, HSP90 impacts the activity and/or function of receptor tyrosine kinases, serine-threonine kinases, steroid receptors, Src family members, telomerases and cell cycle proteins. Other distinctive pathways regulated by HSP90 are illustrated in different colors, including apoptotic pathway (brown), JAK/STAT pathway and cell-adhesion and Wnt-signaling (purple and light brown).

Candidate Homo sapiens genes, from OCR of the figure and alias matching: BAX, BCL2, SRC, FADD, PDK1, GSK3B, CDC42, APC, CTNNB1, STAT3, AR, CDH1, EGFR, FAS
Candidate Mus musculus genes, from OCR of the figure and alias matching: Bax, Bcl2, Src, Fadd, ras, Pdk1, Cdc42, Apc, Ctnnb1, Stat3, Ar, Cdh1, Egfr, Fas
